Marinoloyl-CoA
KEGG compound C22212

[Reactions]
  ATP + Marinolic acid <=> AMP + Diphosphate + Marinoloyl-CoA (R12494, EC 6.2.1.60)
